Hexokinase-2 (HK2, UniProt P52789)

Organism: Homo sapiens
EC: 2.7.1.1

Reactions catalysed
Adenosine triphosphate + β-D-Glucose => Adenosine diphosphate + β-D-Glucose 6-phosphate
Adenosine triphosphate + D-Fructose => Adenosine diphosphate + β-D-Fructose 6-phosphate
D-Glucose + Adenosine triphosphate => Glucose 6-phosphate + Adenosine diphosphate
α-D-Glucose + Adenosine triphosphate => Glucose 6-phosphate + Adenosine diphosphate